Peptidyl-prolyl cis-trans isomerase FKBP1A (gene FKBP1A, UniProt P62942, HMDBP07685, locus 20p13); also called 12 kDa FK506-binding protein, 12 kDa FKBP, FK506-binding protein 1A, FKBP-12, FKBP-1A, Immunophilin FKBP12, PPIase FKBP1A, Rotamase

Organism: Homo sapiens
EC: 5.2.1.8
Location: Cytoplasm
General function: Involved in protein folding
Specific function: May play a role in modulation of ryanodine receptor isoform-1 (RYR-1), a component of the calcium release channel of skeletal muscle sarcoplasmic reticulum. There are four molecules of FKBP12 per skeletal muscle RYR. PPIases accelerate the folding of proteins. It catalyzes the cis-trans isomerization of proline imidic peptide bonds in oligopeptides
Domains: FKBP_C (PF00254)

Associated metabolites
Calcium; Pimecrolimus (PMID 12113647); Tacrolimus (PMID 16289353, 17524933); Sirolimus (PMID 11752352, 12742462); TGF-beta

Gene Ontology
Process: metabolic process; protein metabolic process; cellular protein metabolic process; protein folding; macromolecule metabolic process

References
PMID 15489334, PMID 19608861, PMID 19690332, PMID 11780052, PMID 12665801, PMID 1695378, PMID 1696686, PMID 1716149, PMID 7529739, PMID 1701173, PMID 2477715, PMID 1709363, PMID 1709301, PMID 1375171, PMID 7682113, PMID 1709302, PMID 7678431, PMID 10656803